Avpr1b (MGI:MGI:1347010)
Organism: Mus musculus
Type: Gene Ontology causal activity model

Annotated activities:
- Avpr1b acts causally upstream of or within regulation of systemic arterial blood pressure by vasopressin [PMID 12486173]